Pathway: protein glycosylation
Organism: Pongo pygmaeus (Bornean orangutan)

Class: Protein modification

Member: Beta-1,3-galactosyltransferase 1, gene B3GALT1, UniProt Q9MYM7, EC 2.4.1.86
  an N-acetyl-beta-D-glucosaminyl derivative + UDP-alpha-D-galactose => a beta-D-galactosyl-(1->3)-N-acetyl-beta-D-glucosaminyl derivative + UDP + H(+) [RHEA:53432]
  a beta-D-GlcNAc-(1->3)-beta-D-Gal-(1->4)-beta-D-Glc-(1<->1)-Cer(d18:1(4E)) + UDP-alpha-D-galactose => a beta-D-Gal-(1->3)-beta-D-GlcNAc-(1->3)-beta-D-Gal-(1->4)-beta-D-Glc-(1<->1')-Cer(d18:1(4E)) + UDP + H(+) [RHEA:16045]
  Cofactors: Mn(2+)
  Location: Golgi apparatus membrane; Single-pass type II membrane protein
Member: Galactoside alpha-(1,2)-fucosyltransferase 2, gene FUT2, UniProt O77487, EC 2.4.1.69, 2.4.1.344
  a beta-D-galactosyl-(1->3)-N-acetyl-beta-D-glucosaminyl derivative + GDP-beta-L-fucose => an alpha-L-Fuc-(1->2)-beta-D-Gal-(1->3)-beta-D-GlcNAc derivative + GDP + H(+) [RHEA:50664]
  a beta-D-galactosyl-(1->4)-N-acetyl-beta-D-glucosaminyl derivative + GDP-beta-L-fucose => an alpha-L-Fuc-(1->2)-beta-D-Gal-(1->4)-beta-D-GlcNAc derivative + GDP + H(+) [RHEA:50668]
  a neolactoside nLc4Cer + GDP-beta-L-fucose => a neolactoside IV(2)-alpha-Fuc-nLc4Cer + GDP + H(+) [RHEA:48800]
  a neolactoside nLc4Cer(d18:1(4E)) + GDP-beta-L-fucose => a neolactoside IV(2)-alpha-Fuc-nLc4Cer(d18:1(4E)) + GDP + H(+) [RHEA:48304]
  a ganglioside GM1 + GDP-beta-L-fucose => a ganglioside Fuc-GM1 + GDP + H(+) [RHEA:48292]
  a ganglioside GA1 + GDP-beta-L-fucose => a ganglioside Fuc-GA1 + GDP + H(+) [RHEA:48320]
  Lc4Cer + GDP-beta-L-fucose => alpha-L-fucosyl-(1->2)-beta-D-galactosyl-(1->3)-N-acetyl-beta-D-glucosaminyl-(1->3)-beta-D-galactosyl-(1->4)-beta-D-glucosyl-(1<->1')-ceramide + GDP + H(+) [RHEA:48792]
  a beta-D-Gal-(1->3)-beta-D-GlcNAc-(1->3)-beta-D-Gal-(1->4)-beta-D-Glc-(1<->1')-Cer(d18:1(4E)) + GDP-beta-L-fucose => alpha-L-fucosyl-(1->2)- beta-D-galactosyl-(1->3)-N-acetyl-beta-D-glucosaminyl-(1->3)-beta-D-galactosyl-(1->4)-beta-D-glucosyl-(1<->1')-N-acylsphing-4-enine + GDP + H(+) [RHEA:32175]
  a ganglioside GD1b + GDP-beta-L-fucose => a ganglioside Fuc-GD1b + GDP + H(+) [RHEA:48324]
  a ganglioside GM1 (d18:1(4E)) + GDP-beta-L-fucose => a ganglioside Fuc-GM1 (d18:1(4E)) + GDP + H(+) [RHEA:42040]
  a globoside GalGb4Cer (d18:1(4E)) + GDP-beta-L-fucose => a globoside Globo-H (d18:1(4E)) + GDP + H(+) [RHEA:42044]
  a lactoside III(4)-a-Fuc-Lc4Cer + GDP-beta-L-fucose => a lactoside IV(2),III(4)-a-[Fuc]2-Lc4Cer + GDP + H(+) [RHEA:62616]
  beta-D-galactosyl-(1->3)-N-acetyl-D-galactosamine + GDP-beta-L-fucose => alpha-L-fucosyl-(1->2)-beta-D-galactosyl-(1->3)-N-acetyl-D-galactosamine + GDP + H(+) [RHEA:62964]
  Location: Golgi apparatus, Golgi stack membrane; Single-pass type II membrane protein
  Evidence for the pathway: by similarity
Member: 3-galactosyl-N-acetylglucosaminide 4-alpha-L-fucosyltransferase FUT3, gene FUT3, UniProt Q8HYJ5, EC 2.4.1.65, 2.4.1.152, 2.4.1.-
  a beta-D-galactosyl-(1->3)-N-acetyl-beta-D-glucosaminyl derivative + GDP-beta-L-fucose => a beta-D-galactosyl-(1->3)-[alpha-L-fucosyl-(1->4)]-N-acetyl-beta-D-glucosaminyl derivative + GDP + H(+) [RHEA:23628]
  an N-acetyl-alpha-neuraminyl-(2->3)-beta-D-galactosyl-(1->4)-N-acetyl-beta-D-glucosaminyl derivative + GDP-beta-L-fucose => an alpha-Neu5Ac-(2->3)-beta-D-Gal-(1->4)-[alpha-L-Fuc-(1->3)]-beta-D-GlcNAc derivative + GDP + H(+) [RHEA:56076]
  a beta-D-galactosyl-(1->4)-N-acetyl-beta-D-glucosaminyl derivative + GDP-beta-L-fucose => a beta-D-galactosyl-(1->4)-[alpha-L-fucosyl-(1->3)]-N-acetyl-beta-D-glucosaminyl derivative + GDP + H(+) [RHEA:14257]
  an alpha-Neu5Ac-(2->3)-beta-D-Gal-(1->4)-beta-D-GlcNAc-(1->3)-beta-D-Gal-(1->4)-[alpha-L-Fuc-(1->3)]-beta-D-GlcNAc derivative + GDP-beta-L-fucose => an alpha-Neu5Ac-(2->3)-beta-D-Gal-(1->4)-[alpha-L-Fuc-(1->3)]-beta-D-GlcNAc-(1->3)-beta-D-Gal-(1->4)-[alpha-L-Fuc-(1->3)]-beta-D-GlcNAc derivative + GDP + H(+) [RHEA:52864]
  Lc4Cer + GDP-beta-L-fucose => a lactoside III(4)-a-Fuc-Lc4Cer + GDP + H(+) [RHEA:48824]
  a beta-D-Gal-(1->3)-beta-D-GlcNAc-(1->3)-beta-D-Gal-(1->4)-beta-D-Glc-(1<->1')-Cer(d18:1(4E)) + GDP-beta-L-fucose => a III(4)-a-Fuc-Lc4Cer(d18:1(4E)) + GDP + H(+) [RHEA:48328]
  N-acetyl-alpha-neuraminosyl-(2->3)-beta-D-galactosyl-(1->3)-[N-acetyl-alpha-neuraminosyl-(2->6)]-N-acetyl-beta-D-glucosaminyl-(1->3)-beta-D-galactosyl-(1->4)-beta-D-glucosyl-(1<->1')-N-acyl-sphing-4-enine + GDP-beta-L-fucose => N-acetyl-alpha-neuraminosyl-(2->3)-beta-D-galactosyl-(1->3)-alpha-L-fucosyl-(1->4)-[N-acetyl-alpha-neuraminosyl-(2->6)-N-acetyl-beta-D-glucosaminyl-(1->3)]-beta-D-galactosyl-(1->4)-beta-D-glucosyl-(1<->1')-N-acyl-sphing-4-enine + GDP + H(+) [RHEA:47892]
  N-acetyl-alpha-neuraminosyl-(2->3)-beta-D-galactosyl-(1->3)-N-acetyl-beta-D-glucosaminyl-(1->3)-beta-D-galactosyl-(1->4)-beta-D-glucosyl-(1<->1')-N-acyl-sphing-4-enine + GDP-beta-L-fucose => N-acetyl-alpha-neuraminosyl-(2->3)-beta-D-galactosyl-(1->3)-alpha-L-fucosyl-(1->4)-[N-acetyl-beta-D-glucosaminyl-(1->3)]-beta-D-galactosyl-(1->4)-beta-D-glucosyl-(1<->1')-N-acyl-sphing-4-enine + GDP + H(+) [RHEA:47888]
  beta-D-galactosyl-(1->3)-N-acetyl-D-glucosamine + GDP-beta-L-fucose => beta-D-galactosyl-(1->3)-[alpha-L-fucosyl-(1->4)]-N-acetyl-D-glucosamine + GDP + H(+) [RHEA:62844]
  alpha-L-Fuc-(1->2)-beta-D-Gal-(1->3)-D-GlcNAc + GDP-beta-L-fucose => alpha-L-Fuc-(1->2)-beta-D-Gal-(1->3)-[alpha-L-Fuc-(1->4)]-D-GlcNAc + GDP + H(+) [RHEA:62896]
  alpha-L-Fuc-(1->2)-beta-D-Gal-(1->4)-D-GlcNAc + GDP-beta-L-fucose => alpha-L-Fuc-(1->2)-beta-D-Gal-(1->4)-[alpha-L-Fuc-(1->3)]-D-GlcNAc + GDP + H(+) [RHEA:62900]
  beta-D-galactosyl-(1->4)-N-acetyl-D-glucosamine + GDP-beta-L-fucose => beta-D-galactosyl-(1->4)-[alpha-L-fucosyl-(1->3)]-N-acetyl-D-glucosamine + GDP + H(+) [RHEA:62824]
  lactose + GDP-beta-L-fucose => beta-D-galactosyl-(1->4)-[alpha-L-fucosyl-(1->3)]-D-glucose + GDP + H(+) [RHEA:62888]
  an alpha-Neu5Ac-(2->3)-beta-D-Gal-(1->3)-D-GlcNAc derivative + GDP-beta-L-fucose => an alpha-Neu5Ac-(2->3)-beta-D-Gal-(1->3)-[alpha-L-Fuc-(1->4)]-beta-D-GlcNAc derivative + GDP + H(+) [RHEA:62904]
  Location: Golgi apparatus, Golgi stack membrane; Single-pass type II membrane protein
  Evidence for the pathway: by similarity
Member: 4-galactosyl-N-acetylglucosaminide 3-alpha-L-fucosyltransferase FUT5, gene FUT5, UniProt Q8HYJ4, EC 2.4.1.152, 2.4.1.65
  a beta-D-galactosyl-(1->3)-N-acetyl-beta-D-glucosaminyl derivative + GDP-beta-L-fucose => a beta-D-galactosyl-(1->3)-[alpha-L-fucosyl-(1->4)]-N-acetyl-beta-D-glucosaminyl derivative + GDP + H(+) [RHEA:23628]
  an N-acetyl-alpha-neuraminyl-(2->3)-beta-D-galactosyl-(1->4)-N-acetyl-beta-D-glucosaminyl derivative + GDP-beta-L-fucose => an alpha-Neu5Ac-(2->3)-beta-D-Gal-(1->4)-[alpha-L-Fuc-(1->3)]-beta-D-GlcNAc derivative + GDP + H(+) [RHEA:56076]
  an alpha-Neu5Ac-(2->3)-beta-D-Gal-(1->4)-beta-D-GlcNAc-(1->3)-beta-D-Gal-(1->4)-[alpha-L-Fuc-(1->3)]-beta-D-GlcNAc derivative + GDP-beta-L-fucose => an alpha-Neu5Ac-(2->3)-beta-D-Gal-(1->4)-[alpha-L-Fuc-(1->3)]-beta-D-GlcNAc-(1->3)-beta-D-Gal-(1->4)-[alpha-L-Fuc-(1->3)]-beta-D-GlcNAc derivative + GDP + H(+) [RHEA:52864]
  a beta-D-galactosyl-(1->4)-N-acetyl-beta-D-glucosaminyl derivative + GDP-beta-L-fucose => a beta-D-galactosyl-(1->4)-[alpha-L-fucosyl-(1->3)]-N-acetyl-beta-D-glucosaminyl derivative + GDP + H(+) [RHEA:14257]
  a neolactoside nLc4Cer + GDP-beta-L-fucose => a neolactoside III(3)-alpha-Fuc-nLc4Cer + GDP + H(+) [RHEA:48376]
  a neolactoside nLc6Cer + GDP-beta-L-fucose => beta-D-galactosyl-(1->4)-N-acetyl-beta-D-glucosaminyl-(1->3)-beta-D-galactosyl-(1->4)-[alpha-L-fucosyl-(1->3)]-N-acetyl-beta-D-glucosaminyl-(1->3)-beta-D-galactosyl-(1->4)-beta-D-glucosyl-(1<->1')-ceramide + GDP + H(+) [RHEA:48364]
  a neolactoside nLc6Cer(d18:1(4E)) + GDP-beta-L-fucose => a neolactoside III(3)-alpha-Fuc-nLc6Cer(d18:1(4E)) + GDP + H(+) [RHEA:48336]
  a neolactoside nLc4Cer(d18:1(4E)) + GDP-beta-L-fucose => a neolactoside III(3)-alpha-Fuc-nLc4Cer(d18:1(4E)) + GDP + H(+) [RHEA:48332]
  a neolactoside VI(3)-alpha-NeuNAc-nLc6Cer + GDP-beta-L-fucose => a neolactoside VI(3)-alpha-NeuAc,III(3)-alphaFuc-nLc6Cer + GDP + H(+) [RHEA:48352]
  beta-D-galactosyl-(1->4)-N-acetyl-D-glucosamine + GDP-beta-L-fucose => beta-D-galactosyl-(1->4)-[alpha-L-fucosyl-(1->3)]-N-acetyl-D-glucosamine + GDP + H(+) [RHEA:62824]
  N-acetyl-alpha-neuraminosyl-(2->3)-beta-D-galactosyl-(1->4)-N-acetyl-beta-D-glucosamine + GDP-beta-L-fucose => N-acetyl-alpha-neuraminosyl-(2->3)-beta-D-galactosyl-(1->4)-[alpha-L-fucosyl-(1->3)]-N-acetyl-beta-D-glucosamine + GDP + H(+) [RHEA:62836]
  alpha-L-Fuc-(1->2)-beta-D-Gal-(1->4)-D-GlcNAc + GDP-beta-L-fucose = alpha-L-Fuc-(1->2)-beta-D-Gal-(1->4)-[alpha-L-Fuc-(1->3)]-D-GlcNAc + GDP + H(+) [RHEA:62900]
  an alpha-Neu5Ac-(2->3)-beta-D-Gal-(1->3)-D-GlcNAc derivative + GDP-beta-L-fucose => an alpha-Neu5Ac-(2->3)-beta-D-Gal-(1->3)-[alpha-L-Fuc-(1->4)]-beta-D-GlcNAc derivative + GDP + H(+) [RHEA:62904]
  Location: Golgi apparatus, Golgi stack membrane; Single-pass type II membrane protein
  Function: Catalyzes preferentially the transfer of L-fucose, from a guanosine diphosphate-beta-L-fucose, to the N-acetyl-beta-D-glucosamine (GlcNAc) of an N-acetyllactosamine unit (type 2 chain) of an oligosaccharide, or a glycoprotein- and a glycolipid-linked N-acetyllactosamine unit via an alpha (1,3) linkage and participates in the surface expression of VIM-2, Lewis X/SSEA-1 and sialyl Lewis X antigens. Preferentially transfers fucose to the GlcNAc of an internal N-acetyllactosamine unit of a poly-N-acetyllactosamine chain acceptor substrate. Also catalyzes to a lesser extend the transfer of L-fucose to the GlcNAc of a type 1 (beta-D-galactosyl-(1->3)-N-acetyl-beta-D-glucosaminyl) or H-type 1 (alpha-L-Fuc-(1->2)-beta-D-Gal-(1->3)-D-GlcNAc) chain oligosaccharide via an alpha (1,4) linkage. Preferentially catalyzes sialylated type 2 oligosaccharide acceptors over neutral type 2 or H type 2 (alpha-L-Fuc-(1->2)-beta-D-Gal-(1->4)-D-GlcNAc) oligosaccharide acceptors. Lactose-based structures are also acceptor substrates.
  Evidence for the pathway: by similarity
Member: 4-galactosyl-N-acetylglucosaminide 3-alpha-L-fucosyltransferase FUT6, gene FUT6, UniProt Q9GKU6, EC 2.4.1.152
  a beta-D-galactosyl-(1->4)-N-acetyl-beta-D-glucosaminyl derivative + GDP-beta-L-fucose => a beta-D-galactosyl-(1->4)-[alpha-L-fucosyl-(1->3)]-N-acetyl-beta-D-glucosaminyl derivative + GDP + H(+) [RHEA:14257]
  an N-acetyl-alpha-neuraminyl-(2->3)-beta-D-galactosyl-(1->4)-N-acetyl-beta-D-glucosaminyl derivative + GDP-beta-L-fucose => an alpha-Neu5Ac-(2->3)-beta-D-Gal-(1->4)-[alpha-L-Fuc-(1->3)]-beta-D-GlcNAc derivative + GDP + H(+) [RHEA:56076]
  an alpha-Neu5Ac-(2->3)-beta-D-Gal-(1->4)-beta-D-GlcNAc-(1->3)-beta-D-Gal-(1->4)-[alpha-L-Fuc-(1->3)]-beta-D-GlcNAc derivative + GDP-beta-L-fucose => an alpha-Neu5Ac-(2->3)-beta-D-Gal-(1->4)-[alpha-L-Fuc-(1->3)]-beta-D-GlcNAc-(1->3)-beta-D-Gal-(1->4)-[alpha-L-Fuc-(1->3)]-beta-D-GlcNAc derivative + GDP + H(+) [RHEA:52864]
  a neolactoside nLc6Cer + GDP-beta-L-fucose => beta-D-Gal-(1->4)-[alpha-L-Fuc-(1->3)]-beta-D-GlcNAc-(1->3)-beta-D-Gal-(1->4)-beta-D-GlcNAc-(1->3)-beta-D-Gal-(1->4)-beta-D-Glc-(1<->1')-Cer + GDP + H(+) [RHEA:48368]
  a neolactoside nLc6Cer + GDP-beta-L-fucose => beta-D-galactosyl-(1->4)-N-acetyl-beta-D-glucosaminyl-(1->3)-beta-D-galactosyl-(1->4)-[alpha-L-fucosyl-(1->3)]-N-acetyl-beta-D-glucosaminyl-(1->3)-beta-D-galactosyl-(1->4)-beta-D-glucosyl-(1<->1')-ceramide + GDP + H(+) [RHEA:48364]
  a neolactoside VI(3)-alpha-NeuNAc-nLc6Cer + GDP-beta-L-fucose => a neolactoside VI(3)-alpha-NeuAc,V(3)-alphaFuc-nLc6Cer + GDP + H(+) [RHEA:48356]
  beta-D-galactosyl-(1->4)-N-acetyl-D-glucosamine + GDP-beta-L-fucose => beta-D-galactosyl-(1->4)-[alpha-L-fucosyl-(1->3)]-N-acetyl-D-glucosamine + GDP + H(+) [RHEA:62824]
  N-acetyl-alpha-neuraminosyl-(2->3)-beta-D-galactosyl-(1->4)-N-acetyl-beta-D-glucosamine + GDP-beta-L-fucose => N-acetyl-alpha-neuraminosyl-(2->3)-beta-D-galactosyl-(1->4)-[alpha-L-fucosyl-(1->3)]-N-acetyl-beta-D-glucosamine + GDP + H(+) [RHEA:62836]
  lactose + GDP-beta-L-fucose => beta-D-galactosyl-(1->4)-[alpha-L-fucosyl-(1->3)]-D-glucose + GDP + H(+) [RHEA:62888]
  alpha-L-Fuc-(1->2)-beta-D-Gal-(1->4)-D-Glc + GDP-beta-L-fucose => alpha-L-Fuc-(1->2)-beta-D-Gal-(1->4)-[alpha-L-Fuc-(1->3)]-D-Glc + GDP + H(+) [RHEA:64016]
  a beta-D-galactosyl-(1->4)-N-acetyl-beta-D-6-sulfooxy-glucosaminyl derivative + GDP-beta-L-fucose = a beta-D-galactosyl-(1->4)-[alpha-L-fucosyl-(1->3)]-N-acetyl-beta-D-6-sulfooxy-glucosaminyl derivative + GDP + H(+) [RHEA:64032]
  Location: Golgi apparatus, Golgi stack membrane; Single-pass type II membrane protein. Golgi apparatus. Secreted
  Evidence for the pathway: by similarity
